Kinetic measurements of one enzymatic reaction
Also curated for: Rattus norvegicus EC - (PMID 9188476).

Reaction: all-trans-Retinal + Prostaglandin D synthase <-> Enzyme-ligand complex (SABIO-RK)
MetaNetX Reaction: MNXR172967